Text mining of the figure suggests these Homo sapiens genes: SPHK1, SPHK2, CERS6, CERS2, CERS3, CERS1, CERS4, CERS5, CERK, DEGS1, DEGS2, SGPP2, SGPP1

Caption: The sphingolipid pathway and basic structural units of sphingolipid biosynthesis. During de novo synthesis of sphingolipids in higher eukaryotes, the sphingoid base dihydrosphingosine (a.k.a. sphinganine) is formed by condensation of serine and palmitoyl-coenyzme A, catalysed by the serine palmitoyltransferase complex, followed by reduction of the resultant 3-keto-dihydrosphingosine. Transfer of a variable length fatty acid chain to the free amine group of dihydrosphingosine, a reaction catalysed by a family of six ceramide synthases (CERS1-6), forms dihydroceramide. Ceramides are subsequently formed by the desaturation of dihydroceramides, catalysed by dihydroceramide desaturases (DEGS1 and 2). Ceramides may then be transported to the Golgi, where functional headgroups are transferred to the primary hydroxyl, producing sphingomyelin, Cer1P, or glycolipids. Distinct sphingomyelinases and ceramidases catalyse the catabolism of SM and ceramide in distinct sub-cellular compartments. Catabolism of ceramides by ceramidases yields sphingosine, which can be recycled for new sphingolipid synthesis, or act as a substrate for phosphorylation by sphingosine kinases (SPHK1/2), yielding S1P. Irreversible cleavage of S1P by S1P lyase produces ethanolamine phosphate and hexadecenal, which can be recycled for new lipid biosynthesis. For more extensive reviews of sphingolipid metabolism and transport, the reader is referred to very comprehensive reviews [,].
Paper: Re-Configuration of Sphingolipid Metabolism by Oncogenic Transformation. Anthony S. Don, et al. Biomolecules. 2014 Mar;4(1):315-353. PMC4030989, F1
Pathway figure: Sphingolipid pathway and basic structural units of sphingolipid biosynthesis
